Regulon: CadR-PbrR regulon
Species: Rhodobacter sphaeroides 2.4.1
Database: RegPrecise 3
Biological process: Lead resistance; Cadmium resistance
Effector: Lead ion, (Pb2+); Cadmium, ion (Cd2+)
Regulator family: MerR
Regulator locus tag: RSP_1790, RSP_4277
Regulog: CadR-PbrR - Rhodobacterales
Regulator type: Transcription factor
Regulation mode: activator
Size: 1 genes in 1 operons
Method: comparative genomics reconstruction; positions are relative to the first gene's start codon

Regulated operons:
- cadA. Site: AACCTATAGTTGCTAGAGACA at -70 (score 5.1). Genes: cadA (RSP_1791): Lead, cadmium, zinc and mercury transporting ATPase (EC 3.6.3.3).
